LST8
Saccharomyces cerevisiae S288C, Gene Ontology annotations (SGD)

Regulator gene: S000004951, TOR complex subunit LST8

Activated targets (1):
- TOR2 (S000001686), phosphatidylinositol kinase-related protein kinase TOR2: target of protein serine/threonine kinase activator activity, mutant phenotype, PMID 16002396
